MNXR201283: reaction in the MetaNetX namespace

Reaction: diphosphate + 6-O-adenylylstreptidine = streptidine + ATP
Mass and charge balanced.

The same reaction in each source database:
- Rhea 69544: streptidine + ATP = 6-O-adenylylstreptidine + diphosphate
